EC 2.7.1.228: mannosyl-inositol-phosphoceramide inositolphosphotransferase

Class: Transferases (EC 2.-.-.-) > Transferring phosphorus-containing groups (EC 2.7.-.-) > Phosphotransferases with an alcohol group as acceptor (EC 2.7.1.-)
Reaction catalysed:
- an alpha-D-mannosyl-(1<->6)-1D-myo-inositol-1-phospho-N-[(R)-2-hydroxy-very-long-chain fatty acyl]-(R)-4-hydroxysphingoid base + a 1,2-diacyl-sn-glycero-3-phospho-(1D-myo-inositol) = an alpha-D-mannosyl-6-(1D-myo-inositol phospho)-(1<->6)-1D-myo-inositol-1-phospho-N-[(R)-2-hydroxy-very-long-chain fatty acyl]-(R)-4-hydroxysphingoid base + a 1,2-diacyl-sn-glycerol
Rhea reactions: an alpha-D-mannosyl-(1<->6)-1D-myo-inositol-1-phospho-N-[(R)-2-hydroxy-very-long-chain fatty acyl]-(R)-4-hydroxysphingoid base + a 1,2-diacyl-sn-glycero-3-phospho-(1D-myo-inositol) = an alpha-D-mannosyl-6-(1D-myo-inositol phospho)-(1<->6)-1D-myo-inositol-1-phospho-N-[(R)-2-hydroxy-very-long-chain fatty acyl]-(R)-4-hydroxysphingoid base + a 1,2-diacyl-sn-glycerol (RHEA:64540)
Comments:
- This enzyme catalyzes the ultimate reaction in the yeast sphingolipid biosynthesis pathway.
- It transfers a second phosphoinositol group to mannosyl-inositol-phospho-alpha-hydroxyphytoceramide (MIPC), forming the final and most abundant yeast sphingolipid, mannosyl-diphosphoinositol-ceramide (MIP2C).

Swiss-Prot proteins (1 in 1 organisms):
- Saccharomyces cerevisiae (strain ATCC 204508 / S288c) (Baker's yeast): IPT1 (P38954)
